TCR complex

Organism: not recorded

Subunits:
TRA protein (TRA, UniProt A0A0C4ZNA2)
TRB protein (TRB, UniProt A0A0C4ZPA0)

Reactions it takes part in:
CD3 complex + TCR complex + T-cell surface glycoprotein CD3 zeta chain (CD247) => ITGAL+ITGB2 complex
CD3 complex + TCR complex + T-cell surface glycoprotein CD3 zeta chain (CD247) => ?